Pathway: S-adenosyl-L-methionine biosynthesis
Organism: Thermococcus onnurineus (strain NA1)

Class: Amino-acid biosynthesis

Sub-pathway: S-adenosyl-L-methionine from L-methionine
Step 1 of 1: S-adenosylmethionine synthase, gene mat (TON_0560), UniProt B6YUL1, EC 2.5.1.6
  L-methionine + ATP + H2O = S-adenosyl-L-methionine + phosphate + diphosphate [RHEA:21080]
  Cofactors: Mg(2+)
  Function: Catalyzes the formation of S-adenosylmethionine from methionine and ATP.
  Evidence for the pathway: by sequence model
